Dopamine biosynthesis in Bos taurus (Bovine)

Class: Catecholamine biosynthesis

Sub-pathway: dopamine from L-tyrosine
Step 1 of 2: Tyrosine 3-monooxygenase, gene TH, UniProt P17289, EC 1.14.16.2
  (6R)-L-erythro-5,6,7,8-tetrahydrobiopterin + L-tyrosine + O2 => (4aS,6R)-4a-hydroxy-L-erythro-5,6,7,8-tetrahydrobiopterin + L-dopa [RHEA:18201]
  Cofactors: Fe(2+)
  Regulation: Inhibited in feedback fashion by the catecholamine neurotransmitters, especially by dopamine in competition with tetrahydrobiopterin. Phosphorylation of several Ser/Thr residues in the N-terminus regulates the catalytic activity. Ser-31 and Ser-40 are readily phosphorylated to activate the catalytic activity. A Cysteine modification induced by N-ethylmaleimide (NEM), inhibits tyrosine 3-monooxygenase activity through the modification of the Cys-170.
  Location: Cytoplasm, perinuclear region. Nucleus. Cell projection, axon. Cytoplasm. Cytoplasmic vesicle, secretory vesicle, synaptic vesicle
  Function: Catalyzes the conversion of L-tyrosine to L-dihydroxyphenylalanine (L-Dopa), the rate-limiting step in the biosynthesis of catecholamines, dopamine, noradrenaline, and adrenaline. Uses tetrahydrobiopterin and molecular oxygen to convert tyrosine to L-Dopa (By similarity). In addition to tyrosine, is able to catalyze the hydroxylation of phenylalanine and tryptophan with lower specificity (By similarity). Positively regulates the regression of retinal hyaloid vessels during postnatal development (By similarity).
  Evidence for the pathway: by similarity
Step 2 of 2: Aromatic-L-amino-acid decarboxylase, gene DDC, UniProt P27718, EC 4.1.1.28
  L-dopa + H(+) = dopamine + CO2 [RHEA:12272]
  5-hydroxy-L-tryptophan + H(+) = serotonin + CO2 [RHEA:18533]
  Cofactors: pyridoxal 5'-phosphate
  Function: Catalyzes the decarboxylation of L-3,4-dihydroxyphenylalanine (DOPA) to dopamine and L-5-hydroxytryptophan to serotonin.
  Evidence for the pathway: by similarity
